MNXR183275: reaction in the MetaNetX namespace

Reaction: alpha,alpha-trehalose (MNXM1364185) = Starch (MNXM725905)
Not balanced or not checked.

The same reaction in each source database:
- ModelSEED rxn39960: Starch = TRHL
